Ligand: (-)-(S)-BayK8644
Type: synthetic organic

Targets:
Cav1.1 [CACNA1S] (activator; pEC50 7.8; human)
Cav1.2 [CACNA1C] (activator, non-selective; pEC50 7.8; human)
Cav1.3 [CACNA1D] (activator, non-selective; pEC50 7.8; human)
Cav1.4 [CACNA1F] (activator, non-selective; pEC50 7.8; human)